RHEA:70651: (9Z)-hexadecenoyl-[ACP] + L-lysyl-[protein] = N(6)-[(9Z)-hexadecenoyl]-L-lysyl-[protein] + holo-[ACP] + H(+)

Participants:
- (9Z)-hexadecenoyl-[ACP]: GENERIC:10800; reactive part O-(S-9Z-hexadecenoylpantetheine-4'-phosphoryl)-L-serine residue (CHEBI:83989)
- L-lysyl-[protein]: GENERIC:9752; reactive part L-lysine residue (CHEBI:29969)
- N(6)-[(9Z)-hexadecenoyl]-L-lysyl-[protein]: GENERIC:17945; reactive part N(6)-[(9Z)-hexadecenoyl]-L-lysine residue (CHEBI:189851)
- holo-[ACP]: GENERIC:9685; reactive part O-(pantetheine-4'-phosphoryl)-L-serine residue (CHEBI:64479)
- H(+) [hydron]: CHEBI:15378; formula H, charge 1; SMILES [H+]
Reaction SMILES (left to right): *N[C@@H](COP(=O)([O-])OCC(C)(C)[C@@H](O)C(=O)NCCC(=O)NCCSC(=O)CCCCCCC/C=C\CCCCCC)C(*)=O.*N[C@@H](CCCC[NH3+])C(*)=O>>*N[C@@H](CCCCNC(=O)CCCCCCC/C=C\CCCCCC)C(*)=O.*N[C@@H](COP(=O)([O-])OCC(C)(C)[C@@H](O)C(=O)NCCC(=O)NCCS)C(*)=O.[H+]
Status: approved, chemically balanced.
Specific form of: a fatty acyl-[ACP] + L-lysyl-[protein] = N(6)-(fatty acyl)-L-lysyl-[protein] + holo-[ACP] + H(+) (RHEA:70667)

Enzymes curated in Swiss-Prot (3 proteins, 3 organisms):
- Bordetella pertussis (strain Tohama I / ATCC BAA-589 / NCTC 13251): cyaC, Protein-lysine palmitoyltransferase CyaC (P0A3I5; physiological direction left-to-right; experimental; PMID:32461253)
- Bordetella bronchiseptica (strain ATCC BAA-588 / NCTC 13252 / RB50) (Alcaligenes bronchisepticus): cyaC, Protein-lysine palmitoyltransferase CyaC (P0A3I6; physiological direction left-to-right; by similarity)
- Bordetella parapertussis (strain 12822 / ATCC BAA-587 / NCTC 13253): cyaC, Protein-lysine palmitoyltransferase CyaC (P0A3I7; physiological direction left-to-right; by similarity)

Literature: PMID:32461253
